A biochemical reaction

## Equation
L-Lysine <=> Cadaverine + CO2

## Compounds
CO2 (C00011, CO2)
L-Lysine (C00047, C6H14N2O2)
Cadaverine (C01672, C5H14N2)

## Substrate-product pairs
L-Lysine / Cadaverine (RC00299)

## Pathways
Lysine degradation (map00310)
Tropane, piperidine and pyridine alkaloid biosynthesis (map00960)
Metabolic pathways (map01100)
Biosynthesis of secondary metabolites (map01110)
Microbial metabolism in diverse environments (map01120)

Name of this reaction: L-lysine carboxy-lyase (cadaverine-forming)
KEGG reaction R00462

## Enzymes
lysine decarboxylase (EC 4.1.1.18)

## Orthologs
lysine decarboxylase (ldcC, cadA, K01582): E. coli ldcC, cadA
lysine decarboxylase (desA, bibA, K28682)

## Cross-references
RHEA: 22355
